CELF1: innate immunity interactions
Curated in InnateDB. Organism: Homo sapiens.

- BMI1 physically associates with CELF1 (physical association). coimmunoprecipitation, epithelial cell, prostate gland, PMID 24457600